MKH2-11 (cpd23258) in ModelSEED biochemistry

formula C66H98O2, charge 0, mass 922.0; SMILES CC(C)=CCC/C(C)=C/CC/C(C)=C/CC/C(C)=C/CC/C(C)=C/CC/C(C)=C/CC/C(C)=C/CC/C(C)=C/CC/C(C)=C/CC/C(C)=C/CC/C(C)=C/Cc1c(C)c(O)c2ccccc2c1O; InChIKey ZXHQKRGMWKZWGN-RYZSZPJESA-N

Synonyms: 2-methyl-3-[(2E,6E,10E,14E,18E,22E,26E,30E,34E,38E)-3,7,11,15,19,23,27,31,35,39,43-undecamethyltetratetraconta-2,6,10,14,18,22,26,30,34,38,42-undecaen-1-yl]naphthalene-1,4-diol; menaquinol-11

MetaCyc CPD-12128; ChEBI 84547

Formed in:
- S-Adenosyl-L-methionine + DMKH2-11 <=> S-Adenosyl-homocysteine + H+ + MKH2-11 (rxn25519, EC 2.1.1.163)
- NADPH + H+ + MK-11 <=> NADP + MKH2-11 (rxn36818, EC 1.6.5.2)
- NADH + H+ + MK-11 <=> NAD + MKH2-11 (rxn36819, EC 1.6.5.2)
Consumed in:
- Acceptor + MKH2-11 <=> MK-11 + Donor-H2 (rxn21446)